Paraquat
Chironomus riparius, Comparative Toxicogenomics Database, MeSH D010269

Paraquat results in increased expression of mRNA:
- GSTD1, GSTE1 (PMID 21276481)
- SOD1, SOD2 (PMID 22710426)
- CAT (PMID 21807119)
